Transport, Outer Membrane Porin in Escherichia coli ED1a (part 2 of 2)
Subsystem of iECED1_1282, a genome-scale metabolic model of Escherichia coli ED1a. It holds 271 reactions and 6 genes.

135. D-glucuronate 1-phosphate transport via diffusion (extracellular to periplasm) (GLCUR1Ptex)
   D-Glucuronate 1-phosphate [extracellular space] <-> D-Glucuronate 1-phosphate [periplasm]
   Genes: phoE [ECED1_0275] or ompF [ECED1_0959] or ompC [ECED1_2681]
   MetaNetX MNXR100231

136. D-glucuronat transport via diffusion (extracellular to periplasm) (GLCURtex)
   D-Glucuronate [extracellular space] <-> D-Glucuronate [periplasm]
   Genes: phoE [ECED1_0275] or ompF [ECED1_0959] or ompC [ECED1_2681]
   MetaNetX MNXR100235

137. Glucose transport via diffusion (extracellular to periplasm) (GLCtex_copy1)
   D-Glucose [extracellular space] <-> D-Glucose [periplasm]
   Genes: phoE [ECED1_0275] or ompF [ECED1_0959] or ompC [ECED1_2681]
   MetaNetX MNXR100188

138. Glycine transport via diffusion (extracellular to periplasm) (GLYtex)
   Glycine [extracellular space] <-> Glycine [periplasm]
   Genes: phoE [ECED1_0275] or ompF [ECED1_0959] or ompC [ECED1_2681]
   MetaNetX MNXR100371

139. GMP transport via diffusion (extracellular to periplasm) (GMPtex)
   GMP [extracellular space] <-> GMP [periplasm]
   Genes: ompC [ECED1_2681] or phoE [ECED1_0275] or ompF [ECED1_0959]
   MetaNetX MNXR100386

140. 3-hydroxycinnamic acid transport via diffusion (extracellular to periplasm) (HCINNMtex)
   3-hydroxycinnamic acid [extracellular space] <-> 3-hydroxycinnamic acid [periplasm]
   Genes: phoE [ECED1_0275] or ompF [ECED1_0959] or ompC [ECED1_2681]
   MetaNetX MNXR100571

141. Guanosine transport via diffusion (extracellular to periplasm) (GSNtex)
   Guanosine [extracellular space] <-> Guanosine [periplasm]
   Genes: phoE [ECED1_0275] or ompF [ECED1_0959] or ompC [ECED1_2681]
   MetaNetX MNXR100433

142. Glutathione (ox) transport via diffusion (extracellular to periplasm) (GTHOXtex)
   Oxidized glutathione [extracellular space] <-> Oxidized glutathione [periplasm]
   Genes: phoE [ECED1_0275] or ompF [ECED1_0959] or ompC [ECED1_2681]
   MetaNetX MNXR100443

143. Mercury (Hg+2) transport via diffusion (extracellular to periplasm) (HG2tex)
   Mercury charged 2 [extracellular space] <-> Mercury charged 2 [periplasm]
   Genes: phoE [ECED1_0275] or ompF [ECED1_0959] or ompC [ECED1_2681]
   Rhea 32815, 32817; MetaNetX MNXR100625

144. Glutathione transport via diffusion (extracellular to periplasm) (GTHRDtex)
   Reduced glutathione [extracellular space] <-> Reduced glutathione [periplasm]
   Genes: phoE [ECED1_0275] or ompF [ECED1_0959] or ompC [ECED1_2681]
   MetaNetX MNXR100449

145. L-histidine transport via diffusion (extracellular to periplasm) (HIStex)
   L-Histidine [extracellular space] <-> L-Histidine [periplasm]
   Genes: phoE [ECED1_0275] or ompF [ECED1_0959] or ompC [ECED1_2681]
   MetaNetX MNXR100649

146. GTP transport via diffusion (extracellular to periplasm) (GTPtex)
   GTP [extracellular space] <-> GTP [periplasm]
   Genes: phoE [ECED1_0275] or ompF [ECED1_0959] or ompC [ECED1_2681]
   MetaNetX MNXR100462

147. L-homoserine transport via diffusion (extracellular to periplasm) (HOMtex)
   L-Homoserine [extracellular space] <-> L-Homoserine [periplasm]
   Genes: phoE [ECED1_0275] or ompF [ECED1_0959] or ompC [ECED1_2681]
   MetaNetX MNXR100678

148. Hydrogen peroxide transport via diffusion (external) (H2O2tex)
   Hydrogen peroxide [extracellular space] <-> Hydrogen peroxide [periplasm]
   Genes: phoE [ECED1_0275] or ompF [ECED1_0959] or ompC [ECED1_2681]
   MetaNetX MNXR98640

149. H2O transport via diffusion (extracellular to periplasm) (H2Otex)
   H2O [extracellular space] <-> H2O [periplasm]
   Genes: ompA [ECED1_0980] or ompL [ECED1_4574] or ompC [ECED1_2681] or phoE [ECED1_0275] or ompG [ECED1_1527] or ompF [ECED1_0959] (can also be spontaneous)
   Rhea 29668, 29669; MetaNetX MNXR98641

150. 3-(3-hydroxyphenyl)propionate transport via diffusion (extracellular to periplasm) (HPPPNtex)
   3-(3-hydroxy-phenyl)propionate [extracellular space] <-> 3-(3-hydroxy-phenyl)propionate [periplasm]
   Genes: ompF [ECED1_0959] or ompC [ECED1_2681] or phoE [ECED1_0275]
   MetaNetX MNXR100697

151. H2s transport via diffusion (extracellular to periplasm) (H2Stex)
   Hydrogen sulfide [extracellular space] <-> Hydrogen sulfide [periplasm]
   Genes: phoE [ECED1_0275] or ompF [ECED1_0959] or ompC [ECED1_2681]
   MetaNetX MNXR100494

152. Hydrogen transport via diffusion (extracellular to periplasm) (H2tex)
   Hydrogen [extracellular space] <-> Hydrogen [periplasm]
   Genes: phoE [ECED1_0275] or ompF [ECED1_0959] or ompC [ECED1_2681]
   MetaNetX MNXR100495

153. Hexanoate transport via diffusion (extracellular to periplasm) (HXAtex)
   Hexanoate (n-C6:0) [extracellular space] <-> Hexanoate (n-C6:0) [periplasm]
   Genes: ompC [ECED1_2681] or phoE [ECED1_0275] or ompF [ECED1_0959]
   MetaNetX MNXR100750

154. Hypoxanthine transport via diffusion (extracellular to periplasm) (HYXNtex)
   Hypoxanthine [extracellular space] <-> Hypoxanthine [periplasm]
   Genes: phoE [ECED1_0275] or ompF [ECED1_0959] or ompC [ECED1_2681]
   MetaNetX MNXR100749

155. Proton transport via diffusion (extracellular to periplasm) (Htex)
   H+ [extracellular space] <-> H+ [periplasm]
   Genes: ompF [ECED1_0959] or ompC [ECED1_2681] or phoE [ECED1_0275]
   Rhea 34980, 34981; MetaNetX MNXR100765

156. Potassium transport via diffusion (extracellular to periplasm) (Ktex)
   Potassium [extracellular space] <-> Potassium [periplasm]
   Genes: phoE [ECED1_0275] or ompF [ECED1_0959] or ompC [ECED1_2681]
   Rhea 29463, 29464; MetaNetX MNXR100950

157. L-lactate transport via diffusion (extracellular to periplasm) (L_LACtex)
   L-Lactate [extracellular space] <-> L-Lactate [periplasm]
   Genes: ompF [ECED1_0959] or ompC [ECED1_2681] or phoE [ECED1_0275]
   Rhea 34989, 34988; MetaNetX MNXR100999

158. L-idonate transport via diffusion (extracellular to periplasm) (IDONtex)
   L-Idonate [extracellular space] <-> L-Idonate [periplasm]
   Genes: phoE [ECED1_0275] or ompF [ECED1_0959] or ompC [ECED1_2681]
   MetaNetX MNXR100804

159. L-alanyl-D-glutamate transport via diffusion (extracellular to periplasm) (LALADGLUtex)
   L-alanine-D-glutamate [extracellular space] <-> L-alanine-D-glutamate [periplasm]
   Genes: ompC [ECED1_2681] or phoE [ECED1_0275] or ompF [ECED1_0959]
   Rhea 35127, 35128; MetaNetX MNXR101003

160. L-alanyl-L-glutamate transport via diffusion (extracellular to periplasm) (LALALGLUtex)
   L-alanine-L-glutamate [extracellular space] <-> L-alanine-L-glutamate [periplasm]
   Genes: ompC [ECED1_2681] or phoE [ECED1_0275] or ompF [ECED1_0959]
   Rhea 35136, 35137; MetaNetX MNXR101005

161. L-isoleucine transport via diffusion (extracellular to periplasm) (ILEtex)
   L-Isoleucine [extracellular space] <-> L-Isoleucine [periplasm]
   Genes: phoE [ECED1_0275] or ompF [ECED1_0959] or ompC [ECED1_2681]
   MetaNetX MNXR100824

162. IMP transport via diffusion (extracellular to periplasm) (IMPtex)
   IMP [extracellular space] <-> IMP [periplasm]
   Genes: phoE [ECED1_0275] or ompF [ECED1_0959] or ompC [ECED1_2681]
   MetaNetX MNXR100831

163. Indole transport via diffusion (extracellular to periplasm) (INDOLEtex)
   Indole [extracellular space] <-> Indole [periplasm]
   Genes: phoE [ECED1_0275] or ompF [ECED1_0959] or ompC [ECED1_2681]
   MetaNetX MNXR100836

164. Lactose transport via diffusion (extracellular to periplasm) (LCTStex)
   Lactose [extracellular space] <-> Lactose [periplasm]
   Genes: phoE [ECED1_0275] or ompF [ECED1_0959] or ompC [ECED1_2681]
   MetaNetX MNXR101027

165. Inositol transport via diffusion (extracellular to periplasm) (INSTtex)
   Myo-Inositol [extracellular space] <-> Myo-Inositol [periplasm]
   Genes: phoE [ECED1_0275] or ompF [ECED1_0959] or ompC [ECED1_2681]
   Rhea 32867, 32869; MetaNetX MNXR100848

166. L-leucine transport via diffusion (extracellular to periplasm) (LEUtex)
   L-Leucine [extracellular space] <-> L-Leucine [periplasm]
   Genes: phoE [ECED1_0275] or ompF [ECED1_0959] or ompC [ECED1_2681]
   MetaNetX MNXR101057

167. Isethionate transport via diffusion (extracellular to periplasm) (ISETACtex)
   Isethionic acid [extracellular space] <-> Isethionic acid [periplasm]
   Genes: phoE [ECED1_0275] or ompF [ECED1_0959] or ompC [ECED1_2681]
   MetaNetX MNXR100881

168. Lipoate transport via diffusion (extracellular to periplasm) (LIPOtex)
   Lipoate [extracellular space] <-> Lipoate [periplasm]
   Genes: ompC [ECED1_2681] or ompF [ECED1_0959] or phoE [ECED1_0275]
   Rhea 29755, 29758; MetaNetX MNXR101092

169. D-Malate transport via diffusion (extracellular to periplasm) (MALDtex)
   D-Malate [extracellular space] <-> D-Malate [periplasm]
   Genes: ompC [ECED1_2681] or phoE [ECED1_0275] or ompF [ECED1_0959]
   MetaNetX MNXR101341

170. Methanol transport via diffusion (extracellular to periplasm) (MEOHtex)
   Methanol [extracellular space] <-> Methanol [periplasm]
   Genes: ompF [ECED1_0959] or ompC [ECED1_2681] or phoE [ECED1_0275]
   Rhea 34873, 34872; MetaNetX MNXR101464

171. D-methionine transport via diffusion (extracellular to periplasm) (METDtex)
   D-Methionine [extracellular space] <-> D-Methionine [periplasm]
   Genes: phoE [ECED1_0275] or ompF [ECED1_0959] or ompC [ECED1_2681]
   Rhea 34913, 34912; MetaNetX MNXR101473

172. Malate transport via diffusion (extracellular to periplasm) (MALtex)
   L-Malate [extracellular space] <-> L-Malate [periplasm]
   Genes: phoE [ECED1_0275] or ompF [ECED1_0959] or ompC [ECED1_2681]
   MetaNetX MNXR101367

173. L-methionine S-oxide diffusion (extracellular) (METSOX1tex)
   L-Methionine Sulfoxide [extracellular space] <-> L-Methionine Sulfoxide [periplasm]
   Genes: phoE [ECED1_0275] or ompF [ECED1_0959] or ompC [ECED1_2681]
   MetaNetX MNXR101483

174. L-methionine R-oxide diffusion (extracellular) (METSOX2tex)
   L-methionine-R-sulfoxide [extracellular space] <-> L-methionine-R-sulfoxide [periplasm]
   Genes: phoE [ECED1_0275] or ompF [ECED1_0959] or ompC [ECED1_2681]
   MetaNetX MNXR138593

175. L-methionine transport via diffusion (extracellular to periplasm) (METtex)
   L-Methionine [extracellular space] <-> L-Methionine [periplasm]
   Genes: phoE [ECED1_0275] or ompF [ECED1_0959] or ompC [ECED1_2681]
   MetaNetX MNXR101493

176. Mannose 6-phosphate transport via diffusion (extracellular to periplasm) (MAN6Ptex)
   D-Mannose 6-phosphate [extracellular space] <-> D-Mannose 6-phosphate [periplasm]
   Genes: phoE [ECED1_0275] or ompF [ECED1_0959] or ompC [ECED1_2681]
   MetaNetX MNXR101385

177. 2-O-alpha-mannosyl-D-glycerate transport via diffusion (extracellular to periplasm) (MANGLYCtex)
   2(alpha-D-Mannosyl)-D-glycerate [extracellular space] <-> 2(alpha-D-Mannosyl)-D-glycerate [periplasm]
   Genes: phoE [ECED1_0275] or ompF [ECED1_0959] or ompC [ECED1_2681]
   MetaNetX MNXR101395

178. Magnesium (Mg+2) transport via diffusion (extracellular to periplasm) (MG2tex)
   Magnesium [extracellular space] <-> Magnesium [periplasm]
   Genes: phoE [ECED1_0275] or ompF [ECED1_0959] or ompC [ECED1_2681]
   Rhea 29827, 29828; MetaNetX MNXR101507

179. D-mannose transport via diffusion (extracellular to periplasm) (MANtex)
   D-Mannose [extracellular space] <-> D-Mannose [periplasm]
   Genes: phoE [ECED1_0275] or ompF [ECED1_0959] or ompC [ECED1_2681]
   MetaNetX MNXR101402

180. Minocycline transport via diffusion (extracellular to periplasm) (MINCYCtex)
   Minocycline [extracellular space] <-> Minocycline [periplasm]
   Genes: ompC [ECED1_2681] or ompF [ECED1_0959] or phoE [ECED1_0275]
   Rhea 35168, 35167; MetaNetX MNXR101582

181. Melibiose transport via diffusion (extracellular to periplasm) (MELIBtex)
   Melibiose [extracellular space] <-> Melibiose [periplasm]
   Genes: phoE [ECED1_0275] or ompF [ECED1_0959] or ompC [ECED1_2681]
   MetaNetX MNXR138589

182. S-methyl-L-methionine transport via diffusion (extracellular to periplasm) (MMETtex)
   S-Methyl-L-methionine [extracellular space] <-> S-Methyl-L-methionine [periplasm]
   Genes: phoE [ECED1_0275] or ompF [ECED1_0959] or ompC [ECED1_2681]
   MetaNetX MNXR101659

183. Manganese (Mn+2) transport via diffusion (extracellular to periplasm) (MNtex)
   Manganese [extracellular space] <-> Manganese [periplasm]
   Genes: phoE [ECED1_0275] or ompF [ECED1_0959] or ompC [ECED1_2681]
   Rhea 28702, 28699; MetaNetX MNXR101670

184. Mannitol transport via diffusion (extracellular to periplasm) (MNLtex)
   D-Mannitol [extracellular space] <-> D-Mannitol [periplasm]
   Genes: phoE [ECED1_0275] or ompF [ECED1_0959] or ompC [ECED1_2681]
   MetaNetX MNXR101678

185. Molybdate transport via diffusion (extracellular to periplasm) (MOBDtex)
   Molybdate [extracellular space] <-> Molybdate [periplasm]
   Genes: phoE [ECED1_0275] or ompF [ECED1_0959] or ompC [ECED1_2681]
   Rhea 34909, 34907; MetaNetX MNXR101690

186. Sodium transport via diffusion (extracellular to periplasm) (NAtex)
   Sodium [extracellular space] <-> Sodium [periplasm]
   Genes: phoE [ECED1_0275] or ompF [ECED1_0959] or ompC [ECED1_2681]
   Rhea 34963, 34966; MetaNetX MNXR101804

187. Ammonia transport via diffusion (extracellular to periplasm) (NH4tex)
   Ammonium [extracellular space] <-> Ammonium [periplasm]
   Genes: phoE [ECED1_0275] or ompF [ECED1_0959] or ompC [ECED1_2681]
   Rhea 28749, 28748; MetaNetX MNXR101950

188. Methanesulfonate transport via diffusion (extracellular to periplasm) (MSO3tex)
   Methanesulfonate [extracellular space] <-> Methanesulfonate [periplasm]
   Genes: phoE [ECED1_0275] or ompF [ECED1_0959] or ompC [ECED1_2681]
   MetaNetX MNXR101742

189. Nickel transport via diffusion (extracellular to periplasm) (NI2tex)
   Nickel [extracellular space] <-> Nickel [periplasm]
   Genes: phoE [ECED1_0275] or ompF [ECED1_0959] or ompC [ECED1_2681]
   Rhea 29833, 29831; MetaNetX MNXR101958

190. Nitrious oxide transport via diffusion (extracellular to periplasm) (N2Otex)
   Nitrous oxide [extracellular space] <-> Nitrous oxide [periplasm]
   Genes: phoE [ECED1_0275] or ompF [ECED1_0959] or ompC [ECED1_2681]
   MetaNetX MNXR101797

191. Nicotinic acid transport via diffusion (extracellular to periplasm) (NACtex)
   Nicotinate [extracellular space] <-> Nicotinate [periplasm]
   Genes: phoE [ECED1_0275] or ompF [ECED1_0959] or ompC [ECED1_2681]
   MetaNetX MNXR101808

192. NMN transport via diffusion (extracellular to periplasm) (NMNtex)
   NMN [extracellular space] <-> NMN [periplasm]
   Genes: phoE [ECED1_0275] or ompF [ECED1_0959] or ompC [ECED1_2681]
   Rhea 28485, 28483; MetaNetX MNXR101972

193. Nitrite transport via diffusion (extracellular to periplasm) (NO2tex)
   Nitrite [extracellular space] <-> Nitrite [periplasm]
   Genes: phoE [ECED1_0275] or ompF [ECED1_0959] or ompC [ECED1_2681]
   Rhea 28983, 28986; MetaNetX MNXR101912

194. Nitrate transport via diffusion (extracellular to periplasm) (NO3tex)
   Nitrate [extracellular space] <-> Nitrate [periplasm]
   Genes: phoE [ECED1_0275] or ompF [ECED1_0959] or ompC [ECED1_2681]
   Rhea 34924, 34926; MetaNetX MNXR101992

195. Nitric oxide transport via diffusion (extracellular to periplasm) (NOtex)
   Nitric oxide [extracellular space] <-> Nitric oxide [periplasm]
   Genes: phoE [ECED1_0275] or ompF [ECED1_0959] or ompC [ECED1_2681]
   MetaNetX MNXR101998

196. Ornithine transport via diffusion (extracellular to periplasm) (ORNtex)
   Ornithine [extracellular space] <-> Ornithine [periplasm]
   Genes: phoE [ECED1_0275] or ompF [ECED1_0959] or ompC [ECED1_2681]
   MetaNetX MNXR102223

197. Orotate transport via diffusion (extracellular to periplasm) (OROTtex)
   Orotate [extracellular space] <-> Orotate [periplasm]
   Genes: ompC [ECED1_2681] or ompF [ECED1_0959] or phoE [ECED1_0275]
   MetaNetX MNXR102230

198. Phenethylacetaldehyde transport via diffusion (extracellular to periplasm) (PACALDtex)
   Phenylacetaldehyde [extracellular space] <-> Phenylacetaldehyde [periplasm]
   Genes: phoE [ECED1_0275] or ompF [ECED1_0959] or ompC [ECED1_2681]
   MetaNetX MNXR102312

199. Superoxide anion transport via diffusion (extracellular to periplasm) (O2Stex)
   Superoxide anion [extracellular space] <-> Superoxide anion [periplasm]
   Genes: ompC [ECED1_2681] or phoE [ECED1_0275] or ompF [ECED1_0959]
   MetaNetX MNXR102089

200. Oxygen transport via diffusion (extracellular to periplasm) (O2tex)
   O2 [extracellular space] <-> O2 [periplasm]
   Genes: phoE [ECED1_0275] or ompF [ECED1_0959] or ompC [ECED1_2681]
   MetaNetX MNXR102090

201. Octanoate transport via diffusion (extracellular to periplasm) (OCTAtex)
   Octanoate (n-C8:0) [extracellular space] <-> Octanoate (n-C8:0) [periplasm]
   Genes: phoE [ECED1_0275] or ompF [ECED1_0959] or ompC [ECED1_2681]
   Rhea 29761, 29762; MetaNetX MNXR99126

202. Phenethylamine transport via diffusion (extracellular to periplasm) (PEAMNtex)
   Phenethylamine [extracellular space] <-> Phenethylamine [periplasm]
   Genes: phoE [ECED1_0275] or ompF [ECED1_0959] or ompC [ECED1_2681]
   Rhea 29745, 29744; MetaNetX MNXR102462

203. L-phenylalanine transport via diffusion (extracellular to periplasm) (PHEtex)
   L-Phenylalanine [extracellular space] <-> L-Phenylalanine [periplasm]
   Genes: phoE [ECED1_0275] or ompF [ECED1_0959] or ompC [ECED1_2681]
   Rhea 27952, 27951; MetaNetX MNXR102637

204. Phosphate transport via diffusion (extracellular to periplasm) (PItex)
   Phosphate [extracellular space] <-> Phosphate [periplasm]
   Genes: phoE [ECED1_0275] or ompF [ECED1_0959] or ompC [ECED1_2681]
   Rhea 32824, 32826; MetaNetX MNXR102871

205. Propanal transport via diffusion (extracellular to periplasm) (PPALtex)
   Propanal [extracellular space] <-> Propanal [periplasm]
   Genes: phoE [ECED1_0275] or ompF [ECED1_0959] or ompC [ECED1_2681]
   MetaNetX MNXR103071

206. Pantothenate transport via diffusion (extracellular to periplasm) (PNTOtex)
   (R)-Pantothenate [extracellular space] <-> (R)-Pantothenate [periplasm]
   Genes: phoE [ECED1_0275] or ompF [ECED1_0959] or ompC [ECED1_2681]
   Rhea 34978, 34975; MetaNetX MNXR103051

207. Propionate transport via diffusion (PPAtex)
   Propionate (n-C3:0) [extracellular space] <-> Propionate (n-C3:0) [periplasm]
   Genes: ompF [ECED1_0959] or ompC [ECED1_2681] or phoE [ECED1_0275]
   MetaNetX MNXR103094

208. Putrescine transport via diffusion (extracellular to periplasm) (PTRCtex)
   Putrescine [extracellular space] <-> Putrescine [periplasm]
   Genes: phoE [ECED1_0275] or ompF [ECED1_0959] or ompC [ECED1_2681]
   MetaNetX MNXR103339

209. 3-phenylpropionate transport via diffusion (extracellular to periplasm) (PPPNtex)
   Phenylpropanoate [extracellular space] <-> Phenylpropanoate [periplasm]
   Genes: phoE [ECED1_0275] or ompF [ECED1_0959] or ompC [ECED1_2681]
   Rhea 29748, 29750; MetaNetX MNXR103136

210. Phosphonate transport via diffusion (extracellular to periplasm) (PPTtex)
   Phosphonate [extracellular space] <-> Phosphonate [periplasm]
   Genes: phoE [ECED1_0275] or ompF [ECED1_0959] or ompC [ECED1_2681]
   MetaNetX MNXR103151

211. Pyridoxamine transport via diffusion (extracellular) (PYDAMtex)
   Pyridoxamine [extracellular space] <-> Pyridoxamine [periplasm]
   Genes: ompC [ECED1_2681] or ompF [ECED1_0959] or phoE [ECED1_0275]
   Rhea 28468, 28467; MetaNetX MNXR103358

212. L-Prolinylglycine transport via diffusion (extracellular to periplasm) (PROGLYtex)
   L-Prolinylglycine [extracellular space] <-> L-Prolinylglycine [periplasm]
   Genes: phoE [ECED1_0275] or ompF [ECED1_0959] or ompC [ECED1_2681]
   MetaNetX MNXR103191

213. Pyridoxine transport via diffusion (extracellular) (PYDXNtex)
   Pyridoxine [extracellular space] <-> Pyridoxine [periplasm]
   Genes: ompC [ECED1_2681] or ompF [ECED1_0959] or phoE [ECED1_0275]
   Rhea 28472, 28470; MetaNetX MNXR103364

214. Pyridoxal transport via diffusion (extracellular) (PYDXtex)
   Pyridoxal [extracellular space] <-> Pyridoxal [periplasm]
   Genes: ompC [ECED1_2681] or ompF [ECED1_0959] or phoE [ECED1_0275]
   Rhea 28462, 28465; MetaNetX MNXR103370

215. L-proline transport via diffusion (extracellular to periplasm) (PROtex)
   L-Proline [extracellular space] <-> L-Proline [periplasm]
   Genes: ompC [ECED1_2681] or phoE [ECED1_0275] or ompF [ECED1_0959]
   MetaNetX MNXR103213

216. Psicoselysine transporter via diffusion (extracellular) (PSCLYStex)
   Psicoselysine [extracellular space] <-> Psicoselysine [periplasm]
   Genes: ompC [ECED1_2681] or phoE [ECED1_0275] or ompF [ECED1_0959]
   Rhea 28450, 28453; MetaNetX MNXR103228

217. Pyruvate transport via diffusion (extracellular to periplasm) (PYRtex)
   Pyruvate [extracellular space] <-> Pyruvate [periplasm]
   Genes: phoE [ECED1_0275] or ompF [ECED1_0959] or ompC [ECED1_2681]
   MetaNetX MNXR103384

218. Quinate transport via diffusion (extracellular to periplasm) (QUIN2tex)
   Quinate [extracellular space] <-> Quinate [periplasm]
   Genes: ompC [ECED1_2681] or phoE [ECED1_0275] or ompF [ECED1_0959]
   Rhea 35197, 35195; MetaNetX MNXR103397

219. Ribose 5-phosphate transport via diffusion (extracellular to periplasm) (R5Ptex)
   Alpha-D-Ribose 5-phosphate [extracellular space] <-> Alpha-D-Ribose 5-phosphate [periplasm]
   Genes: phoE [ECED1_0275] or ompF [ECED1_0959] or ompC [ECED1_2681]
   MetaNetX MNXR103411

220. Phospho-L-serine transport via diffusion (extracellular to periplasm) (PSERtex)
   O-Phospho-L-serine [extracellular space] <-> O-Phospho-L-serine [periplasm]
   Genes: phoE [ECED1_0275] or ompF [ECED1_0959] or ompC [ECED1_2681]
   MetaNetX MNXR103246

221. Ribose transport via diffusion (extracellular to periplasm) (RIBtex)
   D-Ribose [extracellular space] <-> D-Ribose [periplasm]
   Genes: phoE [ECED1_0275] or ompF [ECED1_0959] or ompC [ECED1_2681]
   MetaNetX MNXR104036

222. L-rhamnose transport via diffusion (extracellular to periplasm) (RMNtex)
   L-Rhamnose [extracellular space] <-> L-Rhamnose [periplasm]
   Genes: ompC [ECED1_2681] or phoE [ECED1_0275] or ompF [ECED1_0959]
   Rhea 34995, 34998; MetaNetX MNXR104042

223. D-sorbitol transport via diffusion (extracellular to periplasm) (SBTtex)
   D-Sorbitol [extracellular space] <-> D-Sorbitol [periplasm]
   Genes: phoE [ECED1_0275] or ompF [ECED1_0959] or ompC [ECED1_2681]
   MetaNetX MNXR104288

224. Selenate transport via diffusion (extracellular to periplasm) (SELtex)
   Selenate [extracellular space] <-> Selenate [periplasm]
   Genes: ompF [ECED1_0959] or ompC [ECED1_2681] or phoE [ECED1_0275]
   Rhea 34889, 34887; MetaNetX MNXR104327

225. L-serine transport via diffusion (extracellular to periplasm) (SERtex)
   L-Serine [extracellular space] <-> L-Serine [periplasm]
   Genes: phoE [ECED1_0275] or ompF [ECED1_0959] or ompC [ECED1_2681]
   Rhea 35033, 35034; MetaNetX MNXR104354

226. Succinate transport via diffusion (extracellular to periplasm) (SUCCtex)
   Succinate [extracellular space] <-> Succinate [periplasm]
   Genes: phoE [ECED1_0275] or ompF [ECED1_0959] or ompC [ECED1_2681]
   MetaNetX MNXR104619

227. Shikimate transport via diffusion (extracellular to periplasm) (SKMtex)
   Shikimate [extracellular space] <-> Shikimate [periplasm]
   Genes: phoE [ECED1_0275] or ompF [ECED1_0959] or ompC [ECED1_2681]
   MetaNetX MNXR104394

228. Sucrose transport transport via diffusion (extracellular to periplasm) (SUCRtex)
   Sucrose [extracellular space] <-> Sucrose [periplasm]
   Genes: phoE [ECED1_0275] or ompF [ECED1_0959] or ompC [ECED1_2681]
   MetaNetX MNXR104641

229. Sulfoaceate transport via diffusion (extracellular to periplasm) (SULFACtex)
   Sulfoacetate [extracellular space] <-> Sulfoacetate [periplasm]
   Genes: ompC [ECED1_2681] or phoE [ECED1_0275] or ompF [ECED1_0959]
   MetaNetX MNXR104646

230. Selenite transport via diffusion (extracellular to periplasm) (SLNTtex)
   Selenite [extracellular space] <-> Selenite [periplasm]
   Genes: ompF [ECED1_0959] or ompC [ECED1_2681] or phoE [ECED1_0275]
   Rhea 34894, 34891; MetaNetX MNXR104325

231. SO2 transport via diffusion (extracellular to periplasm) (SO2tex)
   Sulfur dioxide [extracellular space] <-> Sulfur dioxide [periplasm]
   Genes: phoE [ECED1_0275] or ompF [ECED1_0959] or ompC [ECED1_2681]
   MetaNetX MNXR104456

232. L-lysine transport via diffusion (extracellular to periplasm) (LYStex)
   L-Lysine [extracellular space] <-> L-Lysine [periplasm]
   Genes: phoE [ECED1_0275] or ompF [ECED1_0959] or ompC [ECED1_2681]
   MetaNetX MNXR101269

233. Sulfite transport via diffusion (extracellular to periplasm) (SO3tex)
   Sulfite [extracellular space] <-> Sulfite [periplasm]
   Genes: phoE [ECED1_0275] or ompF [ECED1_0959] or ompC [ECED1_2681]
   MetaNetX MNXR104460

234. D-tartrate transport via diffusion (extracellular to periplasm) (TARTRDtex)
   D-tartrate [extracellular space] <-> D-tartrate [periplasm]
   Genes: ompC [ECED1_2681] or phoE [ECED1_0275] or ompF [ECED1_0959]
   Rhea 35199, 35200; MetaNetX MNXR104722

235. Tartrate transport via diffusion (extracellular to periplasm) (TARTRtex)
   L-tartrate [extracellular space] <-> L-tartrate [periplasm]
   Genes: phoE [ECED1_0275] or ompF [ECED1_0959] or ompC [ECED1_2681]
   MetaNetX MNXR104724

236. Sulfate transport via diffusion (extracellular to periplasm) (SO4tex)
   Sulfate [extracellular space] <-> Sulfate [periplasm]
   Genes: phoE [ECED1_0275] or ompF [ECED1_0959] or ompC [ECED1_2681]
   Rhea 34983, 34984; MetaNetX MNXR104469

237. Taurine transport via diffusion (extracellular to periplasm) (TAURtex)
   Taurine [extracellular space] <-> Taurine [periplasm]
   Genes: phoE [ECED1_0275] or ompF [ECED1_0959] or ompC [ECED1_2681]
   MetaNetX MNXR104733

238. Thiocyanate transport via diffusion (extracellular to periplasm) (TCYNTtex)
   Thiocyanate [extracellular space] <-> Thiocyanate [periplasm]
   Genes: phoE [ECED1_0275] or ompF [ECED1_0959] or ompC [ECED1_2681]
   MetaNetX MNXR104749

239. Spermidine transport via diffusion (extracellular to periplasm) (SPMDtex)
   Spermidine [extracellular space] <-> Spermidine [periplasm]
   Genes: phoE [ECED1_0275] or ompF [ECED1_0959] or ompC [ECED1_2681]
   Rhea 35040, 35039; MetaNetX MNXR104495

240. L-Lyxose transport via diffusion (extracellular to periplasm) (LYXtex)
   L-Lyxose [extracellular space] <-> L-Lyxose [periplasm]
   Genes: phoE [ECED1_0275] or ompF [ECED1_0959] or ompC [ECED1_2681]
   MetaNetX MNXR101272

241. Thymidine transport via diffusion (extracellular to periplasm) (THMDtex)
   Thymidine [extracellular space] <-> Thymidine [periplasm]
   Genes: phoE [ECED1_0275] or ompF [ECED1_0959] or ompC [ECED1_2681]
   MetaNetX MNXR104821

242. Phospho-L-threonine transport via diffusion (extracellular to periplasm) (THRPtex)
   L-Threonine O-3-phosphate [extracellular space] <-> L-Threonine O-3-phosphate [periplasm]
   Genes: phoE [ECED1_0275] or ompF [ECED1_0959] or ompC [ECED1_2681]
   MetaNetX MNXR104845

243. Thiamine transport via diffusion (extracellular to periplasm) (THMtex)
   Thiamin [extracellular space] <-> Thiamin [periplasm]
   Genes: phoE [ECED1_0275] or ompF [ECED1_0959] or ompC [ECED1_2681]
   MetaNetX MNXR131128

244. L-threonine transport via diffusion (extracellular to periplasm) (THRtex)
   L-Threonine [extracellular space] <-> L-Threonine [periplasm]
   Genes: phoE [ECED1_0275] or ompF [ECED1_0959] or ompC [ECED1_2681]
   Rhea 35022, 35020; MetaNetX MNXR104852

245. Thymine transport via diffusion (extracellular to periplasm) (THYMtex)
   Thymine [extracellular space] <-> Thymine [periplasm]
   Genes: ompF [ECED1_0959] or ompC [ECED1_2681] or phoE [ECED1_0275]
   MetaNetX MNXR104853

246. Trimethylamine N-oxide transport via diffusion (extracellular to periplasm) (TMAOtex)
   Trimethylamine N-oxide [extracellular space] <-> Trimethylamine N-oxide [periplasm]
   Genes: phoE [ECED1_0275] or ompF [ECED1_0959] or ompC [ECED1_2681]
   MetaNetX MNXR104882

247. Trimethylamine transport via diffusion (extracellular to periplasm) (TMAtex)
   Trimethylamine [extracellular space] <-> Trimethylamine [periplasm]
   Genes: phoE [ECED1_0275] or ompF [ECED1_0959] or ompC [ECED1_2681]
   MetaNetX MNXR104884

248. Phopho-L-tyrosine transport via diffusion (extracellular to periplasm) (TYRPtex)
   Phosphotyrosine [extracellular space] <-> Phosphotyrosine [periplasm]
   Genes: ompC [ECED1_2681] or phoE [ECED1_0275] or ompF [ECED1_0959]
   MetaNetX MNXR104999

249. L-tyrosine transport via diffusion (extracellular to periplasm) (TYRtex)
   L-Tyrosine [extracellular space] <-> L-Tyrosine [periplasm]
   Genes: phoE [ECED1_0275] or ompF [ECED1_0959] or ompC [ECED1_2681]
   MetaNetX MNXR105002

250. Urea transport via diffusion (extracellular to periplasm) (UREAtex)
   Urea [extracellular space] <-> Urea [periplasm]
   Genes: phoE [ECED1_0275] or ompF [ECED1_0959] or ompC [ECED1_2681]
   Rhea 32802, 32799; MetaNetX MNXR105156

251. Trehalose transport via diffusion (extracellular to periplasm) (TREtex)
   Trehalose [extracellular space] <-> Trehalose [periplasm]
   Genes: phoE [ECED1_0275] or ompF [ECED1_0959] or ompC [ECED1_2681]
   Rhea 17631, 17632; MetaNetX MNXR104933

252. UDP-N-acetyl-D-glucosamine transport via diffusion (extracellular to periplasm) (UACGAMtex)
   UDP-N-acetyl-D-glucosamine [extracellular space] <-> UDP-N-acetyl-D-glucosamine [periplasm]
   Genes: phoE [ECED1_0275] or ompF [ECED1_0959] or ompC [ECED1_2681]
   MetaNetX MNXR105021

253. L-tryptophan transport via diffusion (extracellular to periplasm) (TRPtex)
   L-Tryptophan [extracellular space] <-> L-Tryptophan [periplasm]
   Genes: phoE [ECED1_0275] or ompF [ECED1_0959] or ompC [ECED1_2681]
   MetaNetX MNXR104949

254. Thiosulfate transport via diffusion (extracellular to periplasm) (TSULtex)
   Thiosulfate [extracellular space] <-> Thiosulfate [periplasm]
   Genes: phoE [ECED1_0275] or ompF [ECED1_0959] or ompC [ECED1_2681]
   Rhea 32808, 32810; MetaNetX MNXR104966

255. Tetracycline transport via diffusion (extracellular to periplasm) (TTRCYCtex)
   Tetracycline [extracellular space] <-> Tetracycline [periplasm]
   Genes: ompC [ECED1_2681] or ompF [ECED1_0959] or phoE [ECED1_0275]
   Rhea 35242, 35240; MetaNetX MNXR104976

256. UDP-N-acetyl-D-galactosamine transport via diffusion (extracellular to periplasm) (UDPACGALtex)
   UDP-N-acetyl-D-galactosamine [extracellular space] <-> UDP-N-acetyl-D-galactosamine [periplasm]
   Genes: phoE [ECED1_0275] or ompF [ECED1_0959] or ompC [ECED1_2681]
   MetaNetX MNXR105046

257. Tungstate transport via diffusion (extracellular to periplasm) (TUNGStex)
   Tungstate [extracellular space] <-> Tungstate [periplasm]
   Genes: ompC [ECED1_2681] or phoE [ECED1_0275] or ompF [ECED1_0959]
   Rhea 32842, 32841; MetaNetX MNXR104979

258. UDPgalactose transport via diffusion (extracellular to periplasm) (UDPGALtex)
   UDPgalactose [extracellular space] <-> UDPgalactose [periplasm]
   Genes: phoE [ECED1_0275] or ompF [ECED1_0959] or ompC [ECED1_2681]
   MetaNetX MNXR105061

259. Tyramine transport via diffusion (extracellular to periplasm) (TYMtex)
   Tyramine [extracellular space] <-> Tyramine [periplasm]
   Genes: phoE [ECED1_0275] or ompF [ECED1_0959] or ompC [ECED1_2681]
   MetaNetX MNXR104985

260. UDP-D-glucuronate transport via diffusion (extracellular to periplasm) (UDPGLCURtex)
   UDP-D-glucuronate [extracellular space] <-> UDP-D-glucuronate [periplasm]
   Genes: phoE [ECED1_0275] or ompF [ECED1_0959] or ompC [ECED1_2681]
   MetaNetX MNXR105066

261. UDPglucose transport via diffusion (extracellular to periplasm) (UDPGtex)
   UDPglucose [extracellular space] <-> UDPglucose [periplasm]
   Genes: phoE [ECED1_0275] or ompF [ECED1_0959] or ompC [ECED1_2681]
   MetaNetX MNXR143086

262. UMP transport via diffusion (extracellular to periplasm) (UMPtex)
   UMP [extracellular space] <-> UMP [periplasm]
   Genes: ompF [ECED1_0959] or ompC [ECED1_2681] or phoE [ECED1_0275]
   Rhea 27927, 27929; MetaNetX MNXR105127

263. Uracil transport via diffusion (extracellular to periplasm) (URAtex)
   Uracil [extracellular space] <-> Uracil [periplasm]
   Genes: phoE [ECED1_0275] or ompF [ECED1_0959] or ompC [ECED1_2681]
   Rhea 27320, 28622; MetaNetX MNXR105147

264. L-valine transport via diffusion (extracellular to periplasm) (VALtex)
   L-Valine [extracellular space] <-> L-Valine [periplasm]
   Genes: phoE [ECED1_0275] or ompF [ECED1_0959] or ompC [ECED1_2681]
   Rhea 29706, 29703; MetaNetX MNXR105190

265. Xanthine transport via diffusion (extracellular to periplasm) (XANtex)
   Xanthine [extracellular space] <-> Xanthine [periplasm]
   Genes: phoE [ECED1_0275] or ompF [ECED1_0959] or ompC [ECED1_2681]
   MetaNetX MNXR105226

266. XMP transport via diffusion (extracellular to periplasm) (XMPtex)
   Xanthosine 5'-phosphate [extracellular space] <-> Xanthosine 5'-phosphate [periplasm]
   Genes: phoE [ECED1_0275] or ompF [ECED1_0959] or ompC [ECED1_2681]
   MetaNetX MNXR105231

267. Xanthosine transport via diffusion (extracellular to periplasm) (XTSNtex)
   Xanthosine [extracellular space] <-> Xanthosine [periplasm]
   Genes: phoE [ECED1_0275] or ompF [ECED1_0959] or ompC [ECED1_2681]
   MetaNetX MNXR105247

268. L-xylulose transport via diffusion (extracellular to periplasm) (XYLUtex)
   L-Xylulose [extracellular space] <-> L-Xylulose [periplasm]
   Genes: phoE [ECED1_0275] or ompF [ECED1_0959] or ompC [ECED1_2681]
   MetaNetX MNXR138931

269. D-xylose transport via diffusion (extracellular to periplasm) (XYLtex)
   D-Xylose [extracellular space] <-> D-Xylose [periplasm]
   Genes: phoE [ECED1_0275] or ompF [ECED1_0959] or ompC [ECED1_2681]
   MetaNetX MNXR105270

270. Zinc (Zn+2) transport via diffusion (extracellular to periplasm) (Zn2tex)
   Zinc [extracellular space] <-> Zinc [periplasm]
   Genes: phoE [ECED1_0275] or ompF [ECED1_0959] or ompC [ECED1_2681]
   Rhea 29353, 29351; MetaNetX MNXR105280

271. D-arabinose transport via diffusion (extracellular to periplasm) (DARBtex)
   D Arabinose [extracellular space] <-> D Arabinose [periplasm]
   Genes: phoE [ECED1_0275] or ompF [ECED1_0959] or ompC [ECED1_2681]
   MetaNetX MNXR95912